Chorionic Gonadotropin
Rattus norvegicus, Comparative Toxicogenomics Database, MeSH D006063

Chorionic Gonadotropin results in increased expression of mRNA:
- Cyp11a1, Cyp17a1, Hsd3b1, Star (PMID 15930178)
- Cyp19a1, Lhcgr (PMID 26923738)
- Nr4a1 (PMID 11416027)

Chorionic Gonadotropin results in increased expression of protein:
- Cyp11a1 (PMID 15930178)

Chorionic Gonadotropin results in decreased expression of mRNA:
- Cyp1b1 (PMID 26923738)

Interactions in context:
- Atrazine inhibits the reaction [Chorionic Gonadotropin results in increased expression of CYP11A1 mRNA] (PMID 26923738)
- Tetrachlorodibenzodioxin inhibits the reaction [Chorionic Gonadotropin results in increased expression of CYP11A1 mRNA] (PMID 15930178)
- Tetrachlorodibenzodioxin inhibits the reaction [Chorionic Gonadotropin results in increased expression of CYP11A1 protein] (PMID 15930178)
- Atrazine inhibits the reaction [Chorionic Gonadotropin results in increased expression of CYP19A1 mRNA] (PMID 26923738)
- Atrazine inhibits the reaction [Chorionic Gonadotropin results in decreased expression of CYP1B1 mRNA] (PMID 26923738)
- Atrazine inhibits the reaction [Chorionic Gonadotropin results in increased expression of LHCGR mRNA] (PMID 26923738)
- Chorionic Gonadotropin inhibits the reaction [Pentobarbital results in decreased expression of NR4A1 mRNA] (PMID 11416027)
- Chorionic Gonadotropin promotes the reaction [Gonadotropins, Equine results in increased expression of SERBP1 protein] (PMID 15814896)

Effects on cell and tissue processes:
- Atrazine inhibits the reaction [Chorionic Gonadotropin results in increased positive regulation of estradiol secretion], in Ovary (PMID 26923738)
- Chorionic Gonadotropin results in increased positive regulation of estradiol secretion, in Ovary (PMID 26923738)
- Atrazine inhibits the reaction [Chorionic Gonadotropin results in increased positive regulation of ovarian follicle development], in Ovary (PMID 26923738)
- Chorionic Gonadotropin results in increased positive regulation of ovarian follicle development, in Ovary (PMID 26923738)
- [bisphenol A affects response to gonadotropin] which affects the susceptibility to Chorionic Gonadotropin, in Ovary (PMID 28648634)
